MNXR199765: reaction in the MetaNetX namespace

Reaction: 2 S-adenosyl-L-homocysteine (MNXM1102167) + 2,2-dimethylmalonyl-[ACP domain within AprA PKS] (MNXM1562856) + 2 H(+) (MNXM1) = 2 S-adenosyl-L-methionine (MNXM1363767) + malonyl-[ACP domain within AprA PKS] (MNXM1562969)
Mass and charge balanced.
EC numbers: 2.1.1

The same reaction in each source database:
- MetaCyc RXN-23073: 2 S-adenosyl-L-methionine + malonyl-[ACP domain within AprA PKS] => 2 S-adenosyl-L-homocysteine + 2,2-dimethylmalonyl-[ACP domain within AprA PKS] + 2 H+
